SynGO synapse annotation of Efnb2
Organism: Mus musculus
Type: Gene Ontology causal activity model
Rationale: EphrinB2 activation by EphB4 inhibits AMPA-induced AMPA receptor internalization. Fig 1. AMPA receptor surface expression and internalization were monitored by an antibody feeding assay and fluorescence microscopy, and a biotinylation assay with western blotting. Activation of ephrinB2 by feeding cultured hippocampal neurons pre-clustered EphB4-Fc enhanced AMPA-induced surface expression of AMPA receptors and thereby inhibited AMPA receptor internalization. Fig 2. Hippocampal neurons from ephrinB2 knockout mice showed enhanced AMPA receptor internalization as monitored by an antibody feeding assay, and smaller miniature EPSCs Fig 8. WT ehprinB2-CFP, but not phospho-mutant ephrinB2-CFP, normalized AMPA receptor surface expression in cultured hippocampal neurons as monitored by an antibody feeding assay.. Experimental description: Primary hippocampal neurons from embryonic day E18-19 (E18-19) Wistar rats or E17 mice Nes-cre; Efnb2lox/lox and control littermates Nes-cre+; Efnb2lox/lox were isolated, cultured and transfected as described
Gene products: Efnb2

Annotated activities:
1. activity of Efnb2 [cell fractionation, cell-based assay, confocal microscopy, direct assay, immunodetection assay, knockout, over expression analysis, patch-clamp recording, qualitative western immunoblotting, wide-field fluorescence microscopy: PMID 19160501]
   part of: regulation of postsynaptic neurotransmitter receptor internalization (occurs in glutamatergic synapse (part of hippocampal formation)) [PMID 19160501]